MNXR156349: Transport of 3-Hydroxy-Adipate, Extracellular

Reaction: 3-Hydroxyadipic acid (MNXM36510) [side 1] = 3-Hydroxyadipic acid (MNXM36510) [side 2]
Mass and charge balanced. Transport between compartments.
Compounds:
- 3-Hydroxyadipic acid (MNXM36510; chebi:89205), C6H10O5, charge 0, SMILES O=C(O)CCC(O)CC(=O)O

The same reaction in each source database:
- BiGG 3HADPACte (Transport of 3-Hydroxy-Adipate, Extracellular): 3-Hydroxy-Adipate [extracellular] = 3-Hydroxy-Adipate [cytosol]
- BiGG 3HADPACtxc (Transport of 3-Hydroxy-Adipate, Peroxisomal): 3-Hydroxy-Adipate [cytosol] = 3-Hydroxy-Adipate [peroxisome]
- BiGG EX_3hadpac_e (Exchange of 3-Hydroxy-Adipate): 3-Hydroxy-Adipate [model boundary] = 3-Hydroxy-Adipate [extracellular]
- VMH 3HADPACte: 3-Hydroxy-Adipate [cytosol] => 3-Hydroxy-Adipate [extracellular]
- VMH 3HADPACtxc: 3-Hydroxy-Adipate [peroxisome] => 3-Hydroxy-Adipate [cytosol]
